ERK1/2 (mitogen-activated protein kinaseS (mapk) 1 & 3)
Signalling relations curated in SPIKE. Organism: Homo sapiens.

Family with members: MAPK3, MAPK1
Downstream: ERK1/2 activates (+) PTPN12 by phosphorylation [Zheng 2011, PMID 21876001]
Downstream: ERK1/2 activates (+) CTTN by phosphorylation [Kelley 2010, PMID 21079800]